DsrC-persulfides (cpd26985) in ModelSEED biochemistry

formula C6H11N2O2R3S3, charge 1; SMILES *[NH2+][C@@H](CS)C(=O)*[NH2+][C@@H](CS[S-])C(*)=O

Synonyms: a DsrC persulfide; a [DsrC protein] persulfide; a [DsrC]-S-sulfanyl-L-cysteine

MetaCyc DsrC-persulfides

Formed in:
- DsrC-sulfur-carrier-proteins + DsrEFH-Persulfides <=> DsrC-persulfides + DsrEFH-Complexes (rxn22253)
- C15812 + DsrC-L-Cysteine <=> DsrC-persulfides + L-Cysteine-Desulfurases (rxn46269)
Consumed in:
- 3 H2O + DsrC-persulfides <=> Sulfite + DsrC-sulfur-carrier-proteins (rxn22233, EC 1.8.99.1)
- DsrC-persulfides <=> H+ + H2S + DsrC-disulfide-form (rxn22234)
- 3 H2O + DsrC-persulfides <=> 7 H+ + Sulfite + DsrC-disulfide-form (rxn22254, EC 1.8.99.1)
- 3 H2O + 3 Acceptor + DsrC-persulfides <=> 2 H+ + Sulfite + 3 Donor-H2 + DsrC-disulfide-form (rxn42653, EC 1.8.99.5)
- 3 H2O + 3 Acceptor + DsrC-persulfides <=> H+ + 3 Donor-H2 + DsrC-L-cysteine-S-sulfate (rxn45719)
- Acceptor + DsrC-persulfides <=> Donor-H2 + DsrC-trisulfides (rxn57445)